Reaction: S-Adenosyl-L-methionine + Protein N6-methyl-L-lysine <-> S-Adenosyl-L-homocysteine + Protein N6,N6-dimethyl-L-lysine (SABIO-RK)